MNXR153635: 3-galactosyl-N-acetylglucosaminide 4-alpha-L-fucosyltransferase

Reaction: GDP (MNXM1103287) + alpha-Fuc-(1->4)-[beta-Gal-(1->3)]-beta-GlcNAc-(1->3)-beta-Gal-(1->4)-beta-Glc-(1->1')-Cer (MNXM41297) = Lc4Cer (MNXM728042) + GDP-L-fucose (MNXM731357)
Not balanced or not checked.
Compounds:
- GDP (MNXM1103287; keggG:G10620)
- alpha-Fuc-(1->4)-[beta-Gal-(1->3)]-beta-GlcNAc-(1->3)-beta-Gal-(1->4)-beta-Glc-(1->1')-Cer (MNXM41297; chebi:28246)
- Lc4Cer (MNXM728042; keggG:G00037)
- GDP-L-fucose (MNXM731357; keggG:G10615)
EC numbers: 2.4.1.65 (3-galactosyl-N-acetylglucosaminide 4-alpha-L-fucosyltransferase)

The same reaction in each source database:
- KEGG R06155: GDP-L-fucose + Lc4Cer <=> GDP + Fuc-Lc4Cer
